One subsystem of iAM_Pk459, a genome-scale metabolic model of Plasmodium knowlesi strain H: 2 reactions and 2 genes.
The model file names no subsystems; reactions are grouped by the subsystem or pathway that their identifiers have in BiGG, VMH, KEGG or MetaCyc, so a group may be only a fragment of its pathway.

1. Superoxide dismutase, EC 1.15.1.1
   2 H+ + 2 Superoxide anion → Hydrogen peroxide + O2  (cytosol)
   Genes: PKNH_1425400
   Rhea 20696, 20699; KEGG R00275; MetaNetX MNXR104498

2. Superoxide dismutase, EC 1.15.1.1
   2 H+ + 2 Superoxide anion → Hydrogen peroxide + O2  (mitochondria)
   Genes: PKNH_1126700
   Rhea 20696, 20699; KEGG R00275; MetaNetX MNXR104498

Genes: PKNH_1425400, PKNH_1126700

Subsystem: ROS Detoxification